casbene, 5a-hydroxy-casbene, 5-keto-casbene, 5-keto-7,8-epoxy-casbene and 2 more biosynthetic gene cluster from Ricinus communis (MIBiG BGC0002393)

Organism: Ricinus communis (NCBI taxon 3988)
Biosynthetic class: terpene
Locus: EQ973781.1, positions 264512-337591. Evidence linking the locus to the compound: Heterologous expression
Annotation: completeness unknown, quality questionable.

Compounds
casbene
5a-hydroxy-casbene
5-keto-casbene
5-keto-7,8-epoxy-casbene
neocembrene
5-keto-neocembrene

Genes, in cluster order
RCOM_1574060 (EEF48734.1; 506 aa, - strand): cytochrome P450, putative. predicted role: biosynthetic, additional; domains p450; EC 1.14.13.68
RCOM_1574170 (EEF48735.1; 284 aa, + strand): short chain alcohol dehydrogenase, putative. predicted role: biosynthetic, additional; domain order PKS_KR; EC 1.1.1.53
RCOM_1574180 (EEF48736.1; 501 aa, - strand): cytochrome P450, putative. predicted role: biosynthetic, additional; domains p450; EC 1.14.13.68
RCOM_1574190 (EEF48737.1; 614 aa, + strand): Casbene synthase, chloroplast precursor, putative. predicted role: biosynthetic; domains Terpene_synth, Terpene_synth_C; EC 4.2.3.8
RCOM_1574200 (EEF48738.1; 534 aa, + strand): cytochrome P450, putative. predicted role: biosynthetic, additional; domains p450; EC 1.14.13.68
RCOM_1574210 (EEF48739.1; 59 aa, + strand): conserved hypothetical protein
RCOM_1574220 (EEF48740.1; 523 aa, - strand): cytochrome P450, putative. predicted role: biosynthetic, additional; domains p450; EC 1.14.13.68
RCOM_1574330 (EEF48741.1; 386 aa, - strand): transferase, putative. predicted role: biosynthetic, additional; domains Transferase; EC 2.3.1.150
RCOM_1574340 (EEF48742.1; 497 aa, - strand): cytochrome P450, putative. predicted role: biosynthetic, additional; domains p450; EC 1.14.13.68
RCOM_1574350 (EEF48743.1; 601 aa, + strand): Casbene synthase, chloroplast precursor. predicted role: biosynthetic; domains Terpene_synth, Terpene_synth_C; EC 4.2.3.8
RCOM_1574360 (EEF48744.1; 64 aa, + strand): conserved hypothetical protein
RCOM_1574370 (EEF48745.1; 533 aa, + strand): cytochrome P450, putative. predicted role: biosynthetic, additional; domains p450; EC 1.14.13.68
RCOM_1574380 (EEF48746.1; 599 aa, + strand): Casbene synthase, chloroplast precursor, putative. predicted role: biosynthetic; domains Terpene_synth, Terpene_synth_C; EC 4.2.3.8
RCOM_1574390 (EEF48747.1; 283 aa, - strand): short chain alcohol dehydrogenase, putative. predicted role: biosynthetic, additional; domain order PKS_KR; EC 1.1.1.53
RCOM_1574400 (EEF48748.1; 473 aa, + strand): cytochrome P450, putative. predicted role: biosynthetic, additional; domains p450; EC 1.14.13.68
RCOM_1574410 (EEF48749.1; 563 aa, - strand): 1,8-cineole synthase, chloroplast precursor, putative. predicted role: biosynthetic; domains Terpene_synth, Terpene_synth_C; EC 4.2.3.13
RCOM_1574420 (EEF48750.1; 496 aa, + strand): (S)-N-methylcoclaurine 3'-hydroxylase isozyme, putative. predicted role: biosynthetic, additional; domains p450; EC 1.14.13.71

References: PMID 25172144, doi:10.1105/tpc.114.129668